OptFlux repository model iCyp752: Phenylalanine metabolism
Organism: an organism that the file does not name
2 reactions and 4 genes.
The model file names no subsystems; reactions are grouped by the subsystem or pathway that their identifiers have in BiGG, VMH, KEGG or MetaCyc, so a group may be only a fragment of its pathway.

reaction | equation | compartment | EC | gene rule | PMID
L-Phenylalanine:2-oxoglutarate aminotransferase | 2-Oxoglutarate + L-Phenylalanine <=> L-Glutamate + Phenylpyruvate | cytosol | 2.6.1.58 | PCC8801_1196 or PCC8801_1472 or PCC8801_2331 | -
L-Phenylalanine carboxy-lyase | H+ + L-Phenylalanine => CO2 + Phenethylamine | cytosol | 4.1.1.28 | PCC8801_0883 | -